Relations of Homo sapiens ETF1 in Comparative Toxicogenomics Database, through Pathway Commons
Pathway Commons computed the links between genes from records about chemicals. Many just mean that two genes share a chemical or a treatment in the cited papers.

ETF1 has its expression controlled by FGF2 [PMID 37664457]; TP53 [PMID 15016801].
ETF1 is affected by 17beta-estradiol [PMID 25575267, 31614463]; 5-fluorouracil; Bisphenol B [PMID 34186270]; Zinc deficiency [PMID 18593933]; acrylamide [PMID 32763439]; benzene [PMID 19162166]; benzo[a]pyrene diol epoxide I [PMID 26238291]; bisphenol A [PMID 21786754, 30903817, 37567409]; bisphenol F [PMID 34186270]; copper(II) sulfate [PMID 19549813]; cyclosporin A [PMID 20106945]; deguelin [PMID 33512557]; dicrotophos [PMID 28302478]; ivermectin [PMID 32959892]; methyl methanesulfonate [PMID 23649840]; ozone [PMID 35430440]; ribonucleotide; sunitinib [PMID 31533062]; tert-butyl hydroperoxide [PMID 15336504]; tris(2-butoxyethyl) phosphate [PMID 29024780]; valproic acid [PMID 17292431, 23179753, 25979313, 29154799].